Organism: Onion yellows phytoplasma (strain OY-M)

Sub-pathway: D-glyceraldehyde 3-phosphate and glycerone phosphate from D-glucose
Step 2 of 4: Glucose-6-phosphate isomerase, gene pgi (PAM_283), UniProt Q6YQU0, EC 5.3.1.9
  alpha-D-glucose 6-phosphate = beta-D-fructose 6-phosphate [RHEA:11816]
  Location: Cytoplasm
  Function: Catalyzes the reversible isomerization of glucose-6-phosphate to fructose-6-phosphate.
  Evidence for the pathway: by sequence model

Sub-pathway: D-glyceraldehyde 3-phosphate from glycerone phosphate
Step 1 of 1: Triosephosphate isomerase, gene tpiA (PAM_170), UniProt Q6YR48, EC 5.3.1.1
  D-glyceraldehyde 3-phosphate = dihydroxyacetone phosphate [RHEA:18585]
  Location: Cytoplasm
  Function: Involved in the gluconeogenesis. Catalyzes stereospecifically the conversion of dihydroxyacetone phosphate (DHAP) to D-glyceraldehyde-3-phosphate (G3P).
  Evidence for the pathway: by sequence model

Sub-pathway: pyruvate from D-glyceraldehyde 3-phosphate
Step 2 of 5: Phosphoglycerate kinase, gene pgk (PAM_174), UniProt P62417, EC 2.7.2.3
  (2R)-3-phosphoglycerate + ATP = (2R)-3-phospho-glyceroyl phosphate + ADP [RHEA:14801]
  Location: Cytoplasm
  Evidence for the pathway: by sequence model
Step 3 of 5: 2,3-bisphosphoglycerate-independent phosphoglycerate mutase, gene gpmI (PAM_285), UniProt Q6YQT8, EC 5.4.2.12
  (2R)-2-phosphoglycerate = (2R)-3-phosphoglycerate [RHEA:15901]
  Cofactors: Mn(2+)
  Evidence for the pathway: by sequence model
Step 4 of 5: Enolase, gene eno (PAM_284), UniProt Q6YQT9, EC 4.2.1.11
  (2R)-2-phosphoglycerate = phosphoenolpyruvate + H2O [RHEA:10164]
  Cofactors: Mg(2+)
  Location: Cytoplasm. Secreted. Cell surface
  Evidence for the pathway: by sequence model

Pathway: glycolysis (carbohydrate degradation) in Onion yellows phytoplasma (strain OY-M).
